RHEA:48672: 20-oxo-leukotriene B4 + reduced [NADPH--hemoprotein reductase] + O2 = 20-carboxy-leukotriene B4 + oxidized [NADPH--hemoprotein reductase] + H2O + 2 H(+)

Left side:
- 20-oxo-leukotriene B4 [20-oxoleukotriene B4(1−)]: CHEBI:90720; formula C20H29O5, charge -1; SMILES O=CCCCC/C=C\C[C@@H](O)/C=C/C=C/C=C\[C@@H](O)CCCC(=O)[O-]
- reduced [NADPH--hemoprotein reductase]: GENERIC:11964; reactive part FMNH2 (CHEBI:57618)
- O2 [dioxygen]: CHEBI:15379; formula O2, charge 0; SMILES O=O
Right side:
- 20-carboxy-leukotriene B4 [20-hydroxy-20-oxoleukotriene B4(2−)]: CHEBI:90722; formula C20H28O6, charge -2; SMILES O=C([O-])CCCC/C=C\C[C@@H](O)/C=C/C=C/C=C\[C@@H](O)CCCC(=O)[O-]
- oxidized [NADPH--hemoprotein reductase]: GENERIC:11965; reactive part FMN (CHEBI:58210)
- H2O [water]: CHEBI:15377; formula H2O, charge 0; SMILES O
- 2 x H(+) [hydron]: CHEBI:15378; formula H, charge 1; SMILES [H+]
Reaction SMILES (left to right): O=CCCCC/C=C\C[C@@H](O)/C=C/C=C/C=C\[C@@H](O)CCCC(=O)[O-].CC1=C(C)C=C2C(=C1)NC1=C(NC(=O)NC1=O)N2C[C@H](O)[C@H](O)[C@H](O)COP(=O)([O-])[O-].O=O>>O=C([O-])CCCC/C=C\C[C@@H](O)/C=C/C=C/C=C\[C@@H](O)CCCC(=O)[O-].CC1=C(C)C=C2C(=C1)/N=C1/C(=O)[N-]C(=O)N=C1N2C[C@H](O)[C@H](O)[C@H](O)COP(=O)([O-])[O-].[H]O[H].[H+].[H+]
Status: approved, chemically balanced.
Gene Ontology function: GO:0097259 20-aldehyde-leukotriene B4 20-monooxygenase activity

Enzymes curated in Swiss-Prot (1 proteins, 1 organisms):
- Homo sapiens (Human): CYP4F3, Cytochrome P450 4F3 (Q08477; physiological direction left-to-right; experimental; PMID:9675028)

Literature: PMID:9675028
